Relations of Homo sapiens CTNND2 in Comparative Toxicogenomics Database, through Pathway Commons
Gene-to-gene relations here were derived automatically, often by joining two papers through a shared chemical. They need not mean that one gene acts on the other.

CTNND2 has its expression controlled by NOG [PMID 27188386].
CTNND2 is affected by (+)-catechin [PMID 24763279]; 17beta-estradiol [PMID 17555868, 19619570, 21185374, 23019147, 25321415]; 2,3,7,8-tetrachlorodibenzodioxine [PMID 17555868, 19619570, 32109520]; 4,4'-sulfonyldiphenol [PMID 31601247, 34979203]; Aflatoxin B2 alpha [PMID 30157460]; CGP 52608 [PMID 28238834]; Resveratrol [PMID 19167446]; aflatoxin B1 [PMID 27153756]; benzo[a]pyrene [PMID 21714911, 27901495]; bisphenol A [PMID 31601247]; cocaine [PMID 12629581]; coumestrol [PMID 19167446]; dorsomorphin [PMID 27188386]; entinostat [PMID 26272509, 27188386]; fonofos [PMID 22847954]; genistein [PMID 23019147]; mercury dibromide [PMID 26272509, 27188386]; methylarsonous acid [PMID 22108045]; methylmercury chloride [PMID 28001369]; nickel atom [PMID 24768652, 25583101]; p-chloromercuribenzoic acid [PMID 26272509, 27188386]; panobinostat [PMID 26272509, 27188386]; paracetamol [PMID 22230336]; parathion [PMID 22847954]; perfluorooctane-1-sulfonic acid [PMID 27153767].
CTNND2 is affected by phenylmercury acetate [PMID 26272509, 27188386]; propanal [PMID 26079696]; sodium arsenite [PMID 28589171]; terbufos [PMID 22847954]; trichostatin A [PMID 24935251, 26272509, 27188386]; triclosan [PMID 30510588]; valproic acid [PMID 23179753, 24383497, 24935251, 25979313, 26272509, 27188386 and 1 more]; vorinostat [PMID 27188386].
CTNND2 is in a complex with RORA.